POLR2J4 (Homo sapiens): relations recorded in Comparative Toxicogenomics Database

POLR2J4 is affected by Aflatoxin B2 alpha [PMID 30157460]; acrylamide [PMID 32763439]; aristolochic acid A [PMID 33212167]; benzo[a]pyrene [PMID 32234424]; methyl methanesulfonate [PMID 23649840]; methylmercury chloride [PMID 26272509]; nickel atom [PMID 24768652, 25583101]; thimerosal [PMID 27188386].